Heme O biosynthesis in Escherichia coli O139:H28 (strain E24377A / ETEC)

Class: Porphyrin-containing compound metabolism

Sub-pathway: heme O from protoheme
Step 1 of 1: Protoheme IX farnesyltransferase, gene cyoE (EcE24377A_0463), UniProt A7ZII5, EC 2.5.1.141
  heme b + (2E,6E)-farnesyl diphosphate + H2O = Fe(II)-heme o + diphosphate [RHEA:28070]
  Location: Cell inner membrane; Multi-pass membrane protein
  Evidence for the pathway: by sequence model
